Hygromycin B (cpd01320) in ModelSEED biochemistry

formula C20H40N3O13, charge 3, mass 530.0; SMILES C[NH2+][C@H]1C[C@@H]([NH3+])[C@H](O)[C@@H](O[C@@H]2O[C@H](CO)[C@H](O)[C@@H]3OC4(O[C@H]23)O[C@H]([C@H]([NH3+])CO)[C@H](O)[C@H](O)[C@H]4O)[C@@H]1O; InChIKey GRRNUXAQVGOGFE-GNNWKVJVSA-Q

Synonyms: (1R,2S,3R,5S,6R)-3-amino-2,6-dihydroxy-5-(methylamino)cyclohexyl O-6-amino-6-deoxy-L-glycero-D-galacto-heptopyranosylidene-(1->2-3)-beta-D-talopyranoside; Antibiotic A-396-II; O-6-amino-6-deoxy-L-glycero-D-galacto-heptopyranosylidene-(1->2-3)-O-beta-D-talopyranosyl-(1->5)-2-deoxy-N(3)-methyl-D-streptamine; antibiotic A-396-II; destomycin C; hygromycin-B

KEGG C01925; MetaCyc HYGROMYCIN-B

Formed in:
- H2O [inside] + ATP [inside] + Hygromycin B [inside] => ADP [inside] + Phosphate [inside] + H+ [inside] + Hygromycin B [outside] (rxn18887, EC 3.6.3.44)
- ADP + H+ => ATP + Hygromycin B (rxn46603, EC 2.7.1.119)
- O2 + 2-Oxoglutarate + hygromycin C => H2O + CO2 + Succinate + Hygromycin B (rxn57527)
Consumed in:
- ATP + Hygromycin B <=> ADP + H+ + 7''-O-Phosphohygromycin (rxn02674, EC 2.7.1.119)
- ATP + Hygromycin B <=> ADP + H+ + 4-O-Phosphohygromycin B (rxn16577, EC 2.7.1.163)
- ATP + Hygromycin B <=> ADP + H+ + 7''-O-phosphohygromycin B (rxn19920, EC 2.7.1.119)
- ATP + Hygromycin B <=> ADP + H+ + 4-O-phosphohygromycin (rxn20817, EC 2.7.1.163)